Long-chain fatty acid transport protein 3 (gene SLC27A3, UniProt Q5K4L6, HMDBP03130, locus 1q21.3); also called FATP-3, Fatty acid transport protein 3, Solute carrier family 27 member 3, VLCS-3, Very long-chain acyl-CoA synthetase homolog 3

Organism: Homo sapiens
Type: enzyme
EC: 6.2.1.15, 6.2.1.3, 6.2.1.-
Location: Mitochondrion membrane; Multi-pass membrane protein
General function: Involved in catalytic activity
Specific function: Has acyl-CoA ligase activity for long-chain and very- long-chain fatty acids. Does not exhibit fatty acid transport activity
Domains: AMP-binding (PF00501)

Associated metabolites
Palmityl-CoA; Heptadecanoyl CoA; Stearoyl-CoA; Eicosanoyl-CoA; Acetyl-CoA; Propionyl-CoA; Butyryl-CoA; Pentanoyl-CoA; Heptanoyl-CoA; Octanoyl-CoA; Nonanoyl-CoA; Decanoyl-CoA (n-C10:0CoA); Undecanoyl-CoA; Lauroyl-CoA; Tetracosanoyl-CoA; Crotonoyl-CoA; Glutaconyl-CoA; trans-2-Hexenoyl-CoA; (2E)-Octenoyl-CoA; (2E)-Decenoyl-CoA; (2E)-Tetradecenoyl-CoA; 3Z-dodecenoyl-CoA; (2E)-Dodecenoyl-CoA; Isobutyryl-CoA; 2-Methylhexanoyl-CoA; Isovaleryl-CoA; Pristanoyl-CoA; Tridecanoic acid; Myristic acid; Palmitic acid; Stearic acid; Arachidonic acid; Arachidic acid; Heptadecanoic acid; Pentadecanoic acid; 2-Methylbutyryl-CoA; Acrylyl-CoA; (2E)-Hexadecenoyl-CoA; trans-Octadec-2-enoyl-CoA; Hexanoyl-CoA

Gene Ontology
Function: catalytic activity
Process: metabolic process

References
PMID 14702039, PMID 15489334, PMID 16710414, PMID 12975309